Pathway figure: At the top, formulas for the computation of the PS and PFS
Paper: The MACADAM database: a MetAboliC pAthways DAtabase for Microbial taxonomic groups for mining potential metabolic capacities of archaeal and bacterial taxonomic groups. Malo Le Boulch, et al. Database (Oxford). 2019;2019:baz049. PMC6487390, F2

Caption: At the top, formulas for the computation of the PS and PFS. Below, examples of two types of computations of the PS and PFS based on an example of a hypothetical metabolic pathway. By comparing the PS and PFS in A and B, pathway A shows greater evidence of its veracity.
